1'-[1,2-di-(9Z-octadecenoyl)-sn-glycero-3-phospho]-3'-[1-(9Z-octadecenoyl)-2-(9Z,12Z-octadecadienoyl)-sn-glycero-3-phospho]-glycerol + 1-(9Z,12Z)-octadecadienoyl-sn-glycero-3-phosphocholine = 1,2-di-(9Z,12Z-octadecadienoyl)-sn-glycero-3-phosphocholine + 1'-[1,2-di-(9Z-octadecenoyl)-sn-glycero-3-phospho]-3'-[1-(9Z-octadecenoyl)-sn-glycero-3-phospho]-glycerol
Rhea reaction RHEA:67768

Left side:
- 1'-[1,2-di-(9Z-octadecenoyl)-sn-glycero-3-phospho]-3'-[1-(9Z-octadecenoyl)-2-(9Z,12Z-octadecadienoyl)-sn-glycero-3-phospho]-glycerol [1,1',2-trioleoyl-2'-linoleoyl-cardiolipin(2−)]: CHEBI:173223; formula C81H146O17P2, charge -2; SMILES CCCCC/C=C\C/C=C\CCCCCCCC(=O)O[C@H](COC(=O)CCCCCCC/C=C\CCCCCCCC)COP(=O)([O-])OCC(O)COP(=O)([O-])OC[C@@H](COC(=O)CCCCCCC/C=C\CCCCCCCC)OC(=O)CCCCCCC/C=C\CCCCCCCC
- 1-(9Z,12Z)-octadecadienoyl-sn-glycero-3-phosphocholine [1-linoleoyl-sn-glycero-3-phosphocholine]: CHEBI:28733; formula C26H50NO7P, charge 0; SMILES CCCCC/C=C\C/C=C\CCCCCCCC(=O)OC[C@@H](O)COP(=O)([O-])OCC[N+](C)(C)C
Right side:
- 1,2-di-(9Z,12Z-octadecadienoyl)-sn-glycero-3-phosphocholine [1,2-di-[(9Z,12Z)-octadecadienoyl]-sn-glycero-3-phosphocholine]: CHEBI:42027; formula C44H80NO8P, charge 0; SMILES CCCCC/C=C\C/C=C\CCCCCCCC(=O)OC[C@H](COP(=O)([O-])OCC[N+](C)(C)C)OC(=O)CCCCCCC/C=C\C/C=C\CCCCC
- 1'-[1,2-di-(9Z-octadecenoyl)-sn-glycero-3-phospho]-3'-[1-(9Z-octadecenoyl)-sn-glycero-3-phospho]-glycerol [trioleoyl 2-monolysocardiolipin(2−)]: CHEBI:77259; formula C63H116O16P2, charge -2; SMILES CCCCCCCC/C=C\CCCCCCCC(=O)OC[C@@H](O)COP(=O)([O-])OCC(O)COP(=O)([O-])OC[C@@H](COC(=O)CCCCCCC/C=C\CCCCCCCC)OC(=O)CCCCCCC/C=C\CCCCCCCC
Reaction SMILES (left to right): CCCCC/C=C\C/C=C\CCCCCCCC(=O)O[C@H](COC(=O)CCCCCCC/C=C\CCCCCCCC)COP(=O)([O-])OCC(O)COP(=O)([O-])OC[C@@H](COC(=O)CCCCCCC/C=C\CCCCCCCC)OC(=O)CCCCCCC/C=C\CCCCCCCC.CCCCC/C=C\C/C=C\CCCCCCCC(=O)OC[C@@H](O)COP(=O)([O-])OCC[N+](C)(C)C>>CCCCC/C=C\C/C=C\CCCCCCCC(=O)OC[C@H](COP(=O)([O-])OCC[N+](C)(C)C)OC(=O)CCCCCCC/C=C\C/C=C\CCCCC.CCCCCCCC/C=C\CCCCCCCC(=O)OC[C@@H](O)COP(=O)([O-])OCC(O)COP(=O)([O-])OC[C@@H](COC(=O)CCCCCCC/C=C\CCCCCCCC)OC(=O)CCCCCCC/C=C\CCCCCCCC
Status: approved, chemically balanced.
Specific form of: 1'-[1,2-diacyl-sn-glycero-3-phospho],3'-[1-acyl-sn-glycero-3-phospho]-glycerol + a 1,2-diacyl-sn-glycero-3-phosphocholine = a cardiolipin + a 1-acyl-sn-glycero-3-phosphocholine (RHEA:33731)

Enzymes curated in Swiss-Prot (1 proteins, 1 organisms):
- Saccharomyces cerevisiae (strain ATCC 204508 / S288c) (Baker's yeast): TAZ1, Tafazzin (Q06510; physiological direction left-to-right and right-to-left; experimental; PMID:29091407)

Literature: PMID:29091407
